Organism: Homo sapiens
Source: CORUM
Cell line: in vitro
Purification: x-ray crystallography
Reference: PMID 9974392

Subunits (1):
- EPOR (erythropoietin receptor): Erythropoietin receptor; 2 copies

Complex: Erythropoietin receptor complex
The crystal structure of the EPO receptor (EPOR) has revealed that EPOR exists as preformed dimer before ligand activation. Unliganded erythropoietin receptor dimers exist in a conformation that prevents activation of JAK2. Addition of EPO induces a conformation change of the EPOR dimer that allows JAK2 to be activated (PMID:997439; PMID:9974393).
Synonyms: EPOR complex; EPO-receptor complex; EPOR homodimer
Functions: erythropoietin receptor activity; regulation of definitive erythrocyte differentiation; cytokine-mediated signaling pathway; erythropoietin-mediated signaling pathway; positive regulation of receptor signaling pathway via JAK-STAT
Disease: EPOR plays an important role in the development of hematopoietic disorders. (PMID:11332718)
Drugs: The synthetic peptide peginesatide mimics the haematopoietic growth hormone erythropoietin (EPO). It binds and activates the erythropoietin receptor (EPOR) to stimulate erythropoiesis (PMID: 16982323). Darbepoetin alfa, a hyperglycosylated recombinant human EPO analogue that binds and activates EPOR. It has a longer circulating half-life and greater in vivo potency than recombinant human erythropoietin (PMID: 12691916). Epoetin Alfa, -Beta, -Theta and -Zeta are recombinant forms of human erythropoietin that bind to and activate EPOR (PMID: 22508651). The synthetic agent methoxy polyethylene glycol-epoetin beta acts like endogenous erythropoetin (PMID: 22508651).
